EGFR-dependent Endothelin signaling events
Signed pathway graph from NCI-PID. Organism: Homo sapiens.

- GTP activates or gives rise to (+) GDP; HRAS/GTP
- HRAS/GDP activates or gives rise to (+) GDP; HRAS/GTP
- EGF/EGFR is a complex of Ca2+, ETA receptor/Endothelin-1, response to oxidative stress, EGFR, EGF
- EGF/EGFR dimer is a complex of EGF/EGFR
- EGF/EGFR dimer/SHC is a complex of SHC, EGF/EGFR dimer
- EGF/EGFR dimer/SHC/GRB2/SOS1 is a complex of GRB2/SOS1, EGF/EGFR dimer/SHC
- EGF/EGFR dimer/SHC/GRB2/SOS1 activates or gives rise to (+) HRAS/GTP; FRAP1

Genes (7): EGF, EGFR, GRB2, HRAS, MTOR, SHC1, SOS1